Crosstalk between Two bZIP Signaling Pathways Orchestrates Salt-Induced Metabolic Reprogramming in Arabidopsis Roots
Crosstalk between Two bZIP Signaling Pathways Orchestrates Salt-Induced Metabolic Reprogramming in Arabidopsis Roots. Laura Hartmann, et al. Plant Cell. 2015 Aug;27(8):2244-2260. PMC4568499, F7

Model Summarizing the Findings on the Regulation of bZIP1 Transcription in Salt Stress Response in Arabidopsis Roots and the Crosstalk of the -Independent SnRK1-bZIP1 Pathway and -Dependent SnRK2-AREB Pathway.Due to the mutant and -PCR analysis, putative bZIP1 target genes can be classified as dependent on the ABA/SnRK2/AREB pathway (class 1), the SnRK1/bZIP1 pathway (class 3), or both (class 2). Class 4 genes depend on group C, and S1 bZIPs and are independent of AREB-like . A potential interaction between SnRK1 and SnRK2 kinases is proposed by and .

Automatic matches of the figure's words to Homo sapiens gene names (unchecked): BCAT2, HGD, MCCC1
